Candidate Homo sapiens genes, from OCR of the figure and alias matching: LIF, LIFR, STAT3, CPT1B

Caption: Advances of the STAT3 signaling pathways involving breast cancer chemoresistance. Classical IL-6/JAK/STAT3 pathways can induce chemoresistance in breast cancer, while miR-4532 may attenuate this effect by inhibiting HIC-1 and IL-6/STAT3 pathways. Leukemia inhibitory factor (LIF) binding to its receptor LIFR can increase the activation of STAT3. STAT3 and pSTAT3 levels are regulated by GRP78. Then, phosphorylated STAT3 activates cellular molecules including FAO, CPT1B and MAPK/AKT to induce the chemoresistance of breast cancer. Oct-4 and c-Myc form a signaling loop to promote STAT3/NF-κB activation and chemoresistance in breast cancer. Additionally, miR-124 can inhibit HIF-1 and promote breast cancer chemoresistance
Paper: Role of STAT3 signaling pathway in breast cancer. Jia-hui Ma, et al. Cell Commun Signal. 2020;18:33. PMC7048131, F5
Pathway figure: Advances of the STAT3 signaling pathways involving breast cancer chemoresistance
